Recent data favoring a more complex pathophysiology
Gaucher disease, state of the art and perspectives. Fabrice Camou, et al. J Intern Med. 2025 Jul 03;298(3). PMC12374764, F2

Recent data favoring a more complex pathophysiology. (a) Protein maturation occurs in the endoplasmic reticulum (ER) and the Golgi apparatus. Addressing glucocerebrosidase (GCase) to the lysosome requires a transfer molecule, lysosomal integral membrane protein 2 (LIMP‐2), and the adapters AP‐1 and AP‐3. In the acidic lysosomal compartment, GCase is freed from LIPM‐2 and binds to its co‐factor, saposin C. (b) The lysosome destroys worn‐out cellular molecules and fuses with endosomes to form phagosomes, which digest larger external or internal structures by autophagy. (c) In Gaucher disease (GD), the mutated GCase has reduced activity, leading to the accumulation of glucosylceramide and lysoGL1. (d) Additionally, the mutated GCase presents anomalies in tridimensional folding, favoring its management by chaperones such as Hsp70/90 et Hsp27 that drive it toward the proteasome and participate in its decreased activity. (e) Simultaneously, the accumulation of GCase in the ER, because of its faulty folding, induces a chronic stress of this organelle with three major consequences. First, activation of a repair pathway, UPR (unfolded protein response), which could also be altered in GD, favoring GCase/LIMP‐2 binding, increasing cellular stress. The second is an increase in calcium release by the ER, and the third is an alteration of oxidative metabolism with an overproduction of reactive oxygen species (ROS). (f) Mitochondria are impaired in several ways. The excess calcium alters their membrane potential and the production of ROS, themselves triggering calcium release by the ER, establishing a vicious cycle. Anomalies of inter‐relations between lysosomes and the oxidative metabolism of mitochondria favor an alteration of mitochondria. Because of the dysfunctional autophagy, abnormal, sometimes fragmented, mitochondria are difficult to degrade. (g) Alpha‐synuclein is normally degraded by the proteasome, lysosomes, and mitochondria. In GD, the proteasome is jammed by the elimination of abnormal proteins. Mutated GCase, GL1, and lyso‐GL1 favor the accumulation of α‐synuclein, which organizes in oligomers able to inhibit GCase, increasing the enzymatic deficiency. Accumulating in neurons, they form insoluble aggregates called Lewy bodies. Autophagy and lysosome reformation anomalies decrease the degradation of α‐synuclein molecules, which insert themselves in the membrane of mitochondria, highly involved in the pathophysiology of Parkinson's disease. GL1, glucosylceramide; Lyso‐Gb1, glucosylsphingosine
